A biochemical reaction

Equation:
(S)-3-Hydroxybutanoate + 2-Oxoglutarate <=> Acetoacetate + (R)-2-Hydroxyglutarate

Compounds:
2-Oxoglutarate (C00026, C5H6O5)
Acetoacetate (C00164, C4H6O3)
(R)-2-Hydroxyglutarate (C01087, C5H8O5)
(S)-3-Hydroxybutanoate (C03197, C4H8O3)

Substrate-product pairs:
2-Oxoglutarate / (R)-2-Hydroxyglutarate (RC00031)
Acetoacetate / (S)-3-Hydroxybutanoate (RC00117)

The reaction described above: (S)-3-hydroxybutanoate:2-oxoglutarate oxidoreductase
KEGG reaction R03225

Enzymes:
hydroxyacid-oxoacid transhydrogenase (EC 1.1.99.24)

Cross-references:
RHEA: 23051
